L-tryptophan biosynthesis in Endomicrobium trichonymphae

Class: Amino-acid biosynthesis

Sub-pathway: L-tryptophan from chorismate
Step 2 of 5: Anthranilate phosphoribosyltransferase, gene trpD (TGRD_118), UniProt B1GZB9, EC 2.4.2.18
  N-(5-phospho-beta-D-ribosyl)anthranilate + diphosphate = 5-phospho-alpha-D-ribose 1-diphosphate + anthranilate [RHEA:11768]
  Cofactors: Mg(2+)
  Function: Catalyzes the transfer of the phosphoribosyl group of 5-phosphorylribose-1-pyrophosphate (PRPP) to anthranilate to yield N-(5'-phosphoribosyl)-anthranilate (PRA).
  Evidence for the pathway: by sequence model
Step 3 of 5: N-(5'-phosphoribosyl)anthranilate isomerase, gene trpF (TGRD_120), UniProt B1GZC1, EC 5.3.1.24
  N-(5-phospho-beta-D-ribosyl)anthranilate = 1-(2-carboxyphenylamino)-1-deoxy-D-ribulose 5-phosphate [RHEA:21540]
  Evidence for the pathway: by sequence model
Step 4 of 5: Indole-3-glycerol phosphate synthase, gene trpC (TGRD_119), UniProt B1GZC0, EC 4.1.1.48
  1-(2-carboxyphenylamino)-1-deoxy-D-ribulose 5-phosphate + H(+) = (1S,2R)-1-C-(indol-3-yl)glycerol 3-phosphate + CO2 + H2O [RHEA:23476]
  Evidence for the pathway: by sequence model
